# KEGG_ENDOCYTOSIS

Organism: Arabidopsis thaliana
Source: PlantGSEA

Endocytosis

Endocytosis is a mechanism for cells to remove ligands, nutrients, and plasma membrane (PM) proteins, and lipids from the cell surface, bringing them into the cell interior. Transmembrane proteins entering through clathrin-dependent endocytosis (CDE) have sequences in their cytoplasmic domains that bind to the APs (adaptor-related protein complexes) and enable their rapid removal from the PM. In addition to APs and clathrin, there are numerous accessory proteins including dynamin. Depending on the various proteins that enter the endosome membrane, these cargoes are sorted to distinct destinations. Some cargoes, such as nutrient receptors, are recycled back to the PM. Ubiquitylated membrane proteins, such as activated growth-factor receptors, are sorted into intraluminal vesicles and eventually end up in the lysosome lumen via multivesicular endosomes (MVEs). There are distinct mechanisms of clathrin-independent endocytosis (CIE) depending upon the cargo and the cell type.

Genes (65):
- AGD2
- AGD5 (ARF-GAP domain 5)
- AGD6 (ARF-GAP domain 6)
- AGD9 (ARF-GAP domain 9)
- alpha-ADR (alpha-adaptin)
- AMSH1 (associated molecule with the SH3 domain of STAM 1)
- AMSH3 (associated molecule with the SH3 domain of STAM 3)
- AT1G10900 (Phosphatidylinositol-4-phosphate 5-kinase family protein)
- AT1G15130 (Endosomal targeting BRO1-like domain-containing protein)
- AT1G47830 (SNARE-like superfamily protein)
- AT1G60890 (Phosphatidylinositol-4-phosphate 5-kinase family protein)
- AT3G08530 (Clathrin, heavy chain)
- AT3G09440 (Heat shock protein 70 (Hsp 70) family protein)
- AT3G11130 (Clathrin, heavy chain)
- AT5G04920 (EAP30/Vps36 family protein)
- AT5G22780 (Adaptor protein complex AP-2, alpha subunit)
- AT5G46630 (Clathrin adaptor complexes medium subunit family protein)
- cpHsc70-1 (chloroplast heat shock protein 70-1)
- cpHsc70-2 (chloroplast heat shock protein 70-2)
- DRP3B (dynamin related protein)
- ELC (Ubiquitin-conjugating enzyme/RWD-like protein)
- ELC-Like (ELCH-like protein)
- ERD2
- EXT-like (hydroxyproline-rich glycoprotein family protein)
- FAB1A (1-phosphatidylinositol-3-phosphate 5-kinase FAB1A)
- FAB1B (phosphatidylinositol-4-phosphate 5-kinase family protein)
- FAB1C (FORMS APLOID AND BINUCLEATE CELLS 1C)
- HSC70-1 (heat shock cognate protein 70-1)
- HSP70 (heat shock protein 70)
- Hsp70-2 (Heat shock protein 70 (Hsp 70) family protein)
- Hsp70b (heat shock protein 70B)
- MTHSC70-2 (mitochondrial HSO70 2)
- PIP5K1 (phosphatidylinositol-4-phosphate 5-kinase 1)
- PIP5K2 (phosphatidylinositol-4-phosphate 5-kinase 2)
- PIP5K3 (1-phosphatidylinositol-4-phosphate 5-kinase 3)
- PIP5K4 (phosphatidyl inositol monophosphate 5 kinase 4)
- PIP5K5 (phosphatidylinositol- 4-phosphate 5-kinase 5)
- PIP5K6 (Phosphatidylinositol-4-phosphate 5-kinase family protein)
- PIPK10 (phosphatidylinositol phosphate kinase 10)
- PIPK11 (Phosphatidylinositol-4-phosphate 5-kinase, core)
- PLDALPHA1 (phospholipase D alpha 1)
- PLDALPHA3 (phospholipase D alpha 3)
- PLDBETA1 (phospholipase D beta 1)
- PLDEPSILON (phospholipase D alpha 4)
- PLDGAMMA1 (phospholipase D gamma 1)
- PLDGAMMA3 (phospholipase D gamma 3)
- PLDP1 (phospholipase D P1)
- PLDP2 (phospholipase D P2)
- SKD1 (AAA-type ATPase family protein)
- SNF7.1 (SNF7 family protein)
- SNF7.2 (SNF7 family protein)
- UPL5 (ubiquitin protein ligase 5)
- VPS2.1 (SNF7 family protein)
- VPS20.1 (SNF7 family protein)
- VPS20.2 (vacuolar protein sorting-associated protein 20.2)
- VPS22 (EAP30/Vps36 family protein)
- VPS24.1 (SNF7 family protein)
- VPS24.2 (SNF7 family protein)
- VPS25 (E2F/DP family winged-helix DNA-binding domain-containing protein)
- VPS28-1 (vacuolar protein sorting-associated protein-like protein)
- VPS28-2 (Vacuolar protein sorting-associated protein VPS28 family protein)
- VPS46.1 (vacuolar protein sorting 46.1)
- VPS46.2 (SNF7 family protein)
- VPS60.1 (SNF7 family protein)
- VPS60.2 (SNF7 family protein)

Authors: Liming Lai and Xijin Ge
Collection: KEGG
